Regulon: MOCO_RNA_motif regulon
Species: Proteus mirabilis HI4320
Database: RegPrecise 3
Biological process: Molybdopterin biosynthesis
Effector: Molybdenum
Regulator family: RF01055
Regulog: MOCO_RNA_motif - Enterobacteriales
Regulator type: RNA regulatory element
Size: 4 genes in 1 operons
Method: comparative genomics reconstruction; positions are relative to the first gene's start codon

Regulated operons:
- moaA-moaC-moaD-moaE. Element: GTAAAGATTAACTCC... at -138 (score 88.9). Genes: moaA (PMI0610): Molybdenum cofactor biosynthesis protein MoaA; moaC (PMI0611): Molybdenum cofactor biosynthesis protein MoaC; moaD (PMI0612): Molybdopterin synthase small subunit; moaE (PMI0613): Molybdopterin synthase catalytic subunit.
